Mannose Metabolism (SEED subsystem)

A scenario is the conversion of a defined substrate into a defined product. Each reaction list is pooled over the scenarios named above it and their alternative paths, so a single conversion may use only some of its reactions.

Scenarios: Mannose to GDP mannose (2 paths); Mannose6P to Fructose6P; Mannose6P to GDP mannose (2 paths)
  ATP + D-Mannose <=> ADP + H+ + D-mannose-6-phosphate (EC 2.7.1.1, 2.7.1.7)
  D-mannose-6-phosphate <=> D-Mannose1-phosphate (EC 5.4.2.8)
  GDP + H+ + D-Mannose1-phosphate <=> Phosphate + GDP-mannose (EC 2.7.7.22)
  GTP + H+ + D-Mannose1-phosphate <=> PPi + GDP-mannose (EC 2.7.7.13)
  D-mannose-6-phosphate <=> beta-D-Fructose 6-phosphate (EC 5.3.1.8)